A lipid-related gene of Homo sapiens (LIPID MAPS Proteome Database).

EC Number: 3.6.3.1
Summary: The protein encoded by this gene belongs to the family of P-type cation transport ATPases, and to the subfamily of aminophospholipid-transporting ATPases. The aminophospholipid translocases transport phosphatidylserine and phosphatidylethanolamine from one side of a bilayer to the other. This gene encodes member 3 of phospholipid-transporting ATPase 8B; other members of this protein family are located on chromosomes 1, 15 and 18. Alternatively spliced transcript variants encoding different isoforms have been found for this gene. [provided by RefSeq, Apr 2012]
Catalytic Activity: ATP + H(2)O + phospholipid(Side 1) = ADP + phosphate + phospholipid(Side 2).
Function: P4-ATPase flippase which catalyzes the hydrolysis of ATP coupled to the transport of aminophospholipids from the outer to the inner leaflet of various membranes and ensures the maintenance of asymmetric distribution of phospholipids. Phospholipid translocation seems also to be implicated in vesicle formation and in uptake of lipid signaling molecules. May be responsible for the maintenance of asymmetric distribution of phosphatidylserine (PS) in spermatozoa membranes. Involved in acrosome reactions and binding of spermatozoa to zona pellucida (By similarity).
Similarity: Belongs to the cation transport ATPase (P-type) (TC 3.A.3) family. Type IV subfamily.
Subcellular Location: Cytoplasmic vesicle, secretory vesicle, acrosome membrane ; Multi-pass membrane protein . Endoplasmic reticulum .
Tissue Specificity: Isoform 3 was only detected in testis.
Reactome pathways: Ion channel transport; Ion transport by P-type ATPases; Transmembrane transport of small molecules
GO function: ATP binding (IEA); cation-transporting ATPase activity (IEA); magnesium ion binding (IEA); phospholipid-translocating ATPase activity (IEA)
GO process: binding of sperm to zona pellucida (IEA)
GO component: acrosomal vesicle (IEA); endoplasmic reticulum (IEA); integral component of membrane (IEA)
Domains: ATPase_P-typ_transduc_dom_A; Cation_transp_P_typ_ATPase; HAD-like domain; P-type ATPase, cytoplasmic domain N; P-type ATPase, phosphorylation site; P-type ATPase, subfamily IV

The entry described above is ATP8B3, ATPase, aminophospholipid transporter, class I, type 8B, member 3 (Homo sapiens).